Reaction catalysed:
- 2-dehydro-L-erythronate = 3-dehydro-L-erythronate
- 2-dehydro-D-erythronate = 3-dehydro-D-erythronate
Rhea reactions: 2-dehydro-D-erythronate = 3-dehydro-D-erythronate (RHEA:52560); 2-dehydro-L-erythronate = 3-dehydro-L-erythronate (RHEA:52564)

Swiss-Prot proteins (4 in 4 organisms):
- Cupriavidus necator (strain ATCC 17699 / DSM 428 / KCTC 22496 / NCIMB 10442 / H16 / Stanier 337) (Ralstonia eutropha): otnI (Q0KBD1)
- Escherichia coli (strain K12): otnI (Q46891)
- Haemophilus influenzae (strain ATCC 51907 / DSM 11121 / KW20 / Rd): otnI (Q57151)
- Pectobacterium atrosepticum (strain SCRI 1043 / ATCC BAA-672) (Erwinia carotovora subsp. atroseptica): otnI (Q6CZ23)

This is EC 5.3.1.35, 2-dehydrotetronate isomerase.
Class: Isomerases (EC 5.-.-.-) > Intramolecular oxidoreductases (EC 5.3.-.-) > Interconverting aldoses and ketoses (EC 5.3.1.-)
